SynGO synapse annotation of Vcpip1
Organism: Mus musculus
Type: Gene Ontology causal activity model
Rationale: The supplemental table S1 contains 1264 proteins identified in the PSD preparation (Synaptic junctional protein preparation). For proteins coming from datasets derived from PSD (detergent-resistant synaptic junctions) preparations without defined selection / enrichment of the pre- or postsynaptic compartment we cannot assign these proteins to excitatory and/or inhibitory nor to the presynapse or / and postsynapse without further information.. Experimental description: Briefly adult mouse brains (2-16 months, 20 animals, 10 g wet weight) were homogenized ... p. 915

Annotated activities:
1. activity of Vcpip1 [PMID 16452087]
   occurs in: synapse (part of brain) [PMID 16452087]

Gene products: Vcpip1